A KEGG ortholog group

Reactions catalysed
* Primary fluorescent chlorophyll catabolite + 2 Oxidized ferredoxin <=> Red chlorophyll catabolite + 2 Reduced ferredoxin + 2 H+ (R09032)

Pathways
* Porphyrin metabolism (map00860)
* Biosynthesis of secondary metabolites (map01110)

Functional classification
* Enzymes > 1. Oxidoreductases > 1.3  Acting on the CH-CH group of donors > 1.3.7  With an iron-sulfur protein as acceptor > 1.3.7.12  this ortholog

This ortholog is red chlorophyll catabolite reductase.
KEGG ortholog K13545
Symbol: RCCR, ACD2
EC: 1.3.7.12

Genes in model organisms
* Arabidopsis thaliana (thale cress): ACD2
* Oryza sativa japonica (Japanese rice): 107277220, 4348518, OsRCCR1

Cross-references
* R09032
* GO: 0051743

References
* Wuthrich KL et al. Molecular cloning, functional expression and characterisation of RCC reductase involved in chlorophyll catabolism. Plant J 21:189-98 (2000) doi:10.1046/j.1365-313x.2000.00667.x
* Mach JM et al. The Arabidopsis-accelerated cell death gene ACD2 encodes red chlorophyll catabolite reductase and suppresses the spread of disease symptoms. Proc Natl Acad Sci U S A 98:771-6 (2001) doi:10.1073/pnas.021465298
